# References for The Vitamin Uptake Transporter (VUT) Family (TC 2.A.88)

Ames, T.D., D.A. Rodionov, Z. Weinberg, and R.R. Breaker. (2010). A eubacterial riboswitch class that senses the coenzyme tetrahydrofolate. Chem Biol 17: 681-685.
Erkens, G.B. and D.J. Slotboom. (2010). Biochemical characterization of ThiT from Lactococcus lactis: a thiamin transporter with picomolar substrate binding affinity. Biochemistry 49: 3203-3212.
Erkens, G.B., R.P. Berntsson, F. Fulyani, M. Majsnerowska, A. Vujičić-Žagar, J. Ter Beek, B. Poolman, and D.J. Slotboom. (2011). The structural basis of modularity in ECF-type ABC transporters. Nat Struct Mol Biol 18: 755-760.
Finkenwirth F., Kirsch F. and Eitinger T. (2013). Solitary BioY proteins mediate biotin transport into recombinant Escherichia coli. J Bacteriol. 195(18):4105-11.
Fisher, D.J., R.E. Fernández, N.E. Adams, and A.T. Maurelli. (2012). Uptake of biotin by Chlamydia Spp. through the use of a bacterial transporter (BioY) and a host-cell transporter (SMVT). PLoS One 7: e46052.
Hebbeln, P., D.A. Rodionov, A. Alfandega, and T. Eitinger. (2007). Biotin uptake in prokaryotes by solute transporters with an optional ATP-binding cassette-containing module. Proc. Natl. Acad. Sci. USA 104: 2909-2914.
Karpowich NK., Song JM., Cocco N. and Wang DN. (2015). ATP binding drives substrate capture in an ECF transporter by a release-and-catch mechanism. Nat Struct Mol Biol. 22(7):565-71.
Kirsch F., Frielingsdorf S., Pohlmann A., Ziomkowska J., Herrmann A. and Eitinger T. (2012). Essential amino acid residues of BioY reveal that dimers are the functional S unit of the Rhodobacter capsulatus biotin transporter. J Bacteriol. 194(17):4505-12.
Majsnerowska M., Hanelt I., Wunnicke D., Schafer LV., Steinhoff HJ. and Slotboom DJ. (2013). Substrate-induced conformational changes in the S-component ThiT from an energy coupling factor transporter. Structure. 21(5):861-7.
Ravcheev, D.A., M.S. Gel'fand, A.A. Mironov, and A.B. Rakhmaninova. (2002). [Purine regulon of γ-proteobacteria: a detailed description]. Genetika 38: 1203-1214.
Rodionov, D.A., A.G. Vitreschak, A.A. Mironov, and M.S. Gelfand. (2002). Comparative genomics of thiamin biosynthesis in procaryotes. New genes and regulatory mechanisms. J. Biol. Chem. 277: 48949-48959.
Rodionov, D.A., A.G. Vitreschak, A.A. Mironov, and M.S. Gelfand. (2003). Comparative genomics of the vitamin B12 metabolism and regulation in prokaryotes. J. Biol. Chem. 278: 41148-41159.
Rodionov, D.A., P. Hebbeln, A. Eudes, J. ter Beek, I.A. Rodionova, G.B. Erkens, D.J. Slotboom, M.S. Gelfand, A.L. Osterman, A.D. Hanson, and T. Eitinger. (2009). A novel class of modular transporters for vitamins in prokaryotes. J. Bacteriol. 191: 42-51.
Rodionov, D.A., P. Hebbeln, M.S. Gelfand, and T. Eitinger. (2006). Comparative and functional genomic analysis of prokaryotic nickel and cobalt uptake transporters: evidence for a novel group of ATP-binding cassette transporters. J. Bacteriol. 188: 317-327.
Sarsero, J.P., E. Merino, and C. Yanofsky. (2000). A Bacillus subtilis gene of previously unknown function, yhaG, is translationally regulated by tryptophan-activated TRAP and appears to be involved in tryptophan transport. J. Bacteriol. 182: 2329-2331.
Zallot, R., Y. Yuan, and V. de Crécy-Lagard. (2017). The Escherichia coli COG1738 Member YhhQ Is Involved in 7-Cyanodeazaguanine (preQ₀) Transport. Biomolecules 7:.